Possible Homo sapiens genes, matched automatically to the figure's text: APC, CD4, TH, APCS

Caption: Diagram of cellular immunity mediated by splenic immunocytes. (A) Intracellular antigen presentation occurs via two primary routes: (i) MHC-I pathway: Intracellular antigens are hydrolyzed into peptides by proteasomes in the cytoplasm, then transported into the endoplasmic reticulum (ER) lumen via transporters associated with antigen presentation (TAP). There, peptides are loaded onto MHC-I molecules, and the resulting peptide-MHC-I complexes are transported through the Golgi apparatus to the antigen-presenting cell (APC) membrane. This process activates CD8+ T cells, which, under the influence of cytokines such as IL-2 and IL-10, differentiate into cytotoxic T cells, initiating cellular immunity. (ii) MHC-II pathway: MHC-II molecules are synthesized in the ER and form a complex with the invariant (Ii) chain, which prevents premature peptide binding. This Ii-MHC-II heterotrimer is transported through the Golgi apparatus to the MHC-II compartment or APC membrane. Endocytosed antigens and Ii-MHC-II are degraded by proteases in the endosome. The class II-associated invariant chain peptide (CLIP), initially occupying the peptide-binding groove of MHC-II, is replaced by a longer antigenic peptide with the aid of HLA-DM. Peptide-MHC-II complexes are then transported to the APC membrane to activate CD4+ T cells, which differentiate into T helper (Th), regulatory T (Treg), or follicular helper T (Tfh) cells. (B) Naive lymphocytes reside in the WP, particularly in subregions such as TCZs, BCZs, and BCs. (C) Endogenous or exogenous antigens in the blood enter the MZ or surrounding RP via terminal arterioles. These antigens are captured and phagocytized by migratory DC (mDC) or Mφ, which process them into APCs. APCs then transport antigens to TCZs to activate CD8+ T cells (cellular immunity). Simultaneously, MZBs capture antigens and generate GCs in the BCZs, initiating humoral immunity. (D) Cytotoxic T cells subsequently migrate out of the WP through the BC and exit the spleen
Paper: Targeted spleen modulation: a novel strategy for next-generation disease immunotherapy. Wei Dong, et al. Theranostics. 2025;15(10). PMC11984396, F3
Pathway figure: Diagram of cellular immunity mediated by splenic immunocytes
